Regulon: SCO4596 regulon
Organism: Streptomyces coelicolor A3(2)
Source: Abasy Atlas

Activated targets (51):
- SCO4598: weak evidence
- SCO4597: weak evidence
- SCO1480: weak evidence
- bfr (SCO2113): strong evidence
- SCO4612: weak evidence
- rplR (SCO4718): weak evidence
- SCO2779: weak evidence
- rplO (SCO4721): weak evidence
- rplD (SCO4703): weak evidence
- SCO1998: weak evidence
- SCO4425, sigma-like protein: weak evidence
- actIII (SCO5086), ketoacyl reductase: weak evidence
- SCO5089, actinorhodin polyketide synthase acyl carrier protein: weak evidence
- SCO5088, actinorhodin polyketide beta-ketoacyl synthase beta subunit: weak evidence
- SCO5087, actinorhodin polyketide beta-ketoacyl synthase alpha subunit: weak evidence
- SCO5081: weak evidence
- SCO5080, hydrolase: weak evidence
- rpsN (SCO3430): weak evidence
- SCO4559: weak evidence
- rpsT (SCO2563): weak evidence
- rpsP (SCO5591): weak evidence
- SCO6992: strong evidence
- SCO6205: weak evidence
- SCO5090, actinorhodin polyketide synthase bifunctional cyclase/dehydratase: weak evidence
- rpsR1 (SCO3908): weak evidence
- SCO0682: weak evidence
- rpmI (SCO1599): weak evidence
- SCO5075, oxidoreductase: weak evidence
- SCO5077, hypothetical protein: weak evidence
- SCO5071, hydroxylacyl-CoA dehydrogenase: weak evidence
- SCO5072, hydroxylacyl-CoA dehydrogenase: weak evidence
- SCO5073, oxidoreductase: weak evidence
- rpmA (SCO2596): weak evidence
- SCO5078: weak evidence
- SCO5079: weak evidence
- actII-4 (SCO5085), actinorhodin cluster activator protein: strong evidence
- SCO3327: weak evidence
- SCO3328, hypothetical protein: strong evidence
- SCO1839: weak evidence
- SCO5915: weak evidence
- SCO1550: weak evidence
- SCO3217, transcriptional regulator: weak evidence
- SCO3218: weak evidence
- ahcY (SCO3023): weak evidence
- SCO5074, dehydratase: weak evidence
- SCO0708: weak evidence
- wblE (SCO5240): weak evidence
- fusA (SCO4661): weak evidence
- SCO0736: strong evidence
- rpmE2-2 (SCO3427): weak evidence
- SCO0045: weak evidence

Repressed targets (15):
- SCO6809: strong evidence
- SCO6329: weak evidence
- SCO2605: weak evidence
- rplP (SCO4709): weak evidence
- SCO7665: weak evidence
- SCO0277: weak evidence
- SCO3309: weak evidence
- SCO6557: weak evidence
- frr (SCO5627): weak evidence
- SCO7801: weak evidence
- SCO6259: weak evidence
- SCO0122: weak evidence
- SCO0850: weak evidence
- SCO4187: weak evidence
- SCO1800: weak evidence

Targets with no stated sign (28):
- SCO4596: strong evidence
- SCO3263: weak evidence
- nagB (SCO5236), glucosamine-6-phosphate deaminase: weak evidence
- SCO7545: weak evidence
- trpS1 (SCO3334): weak evidence
- ptsI (SCO1391), phosphoenolpyruvate-protein phosphotransferase: weak evidence
- SCO5332: weak evidence
- SCO5330: weak evidence
- SCO6820: weak evidence
- SCO4630: weak evidence
- SCO6951: weak evidence
- SCO0951: weak evidence
- SCO5638: weak evidence
- SCO6732: weak evidence
- SCO5632: weak evidence
- SCO4123: weak evidence
- SCO7077: weak evidence
- SCO5729: weak evidence
- SCO3590, two-component system response regulator: weak evidence
- SCO6273, type I polyketide synthase: weak evidence
- SCO3020: weak evidence
- SCO5966: weak evidence
- SCO6941: weak evidence
- SCO4075, ABC transport protein, ATP-binding subunit: weak evidence
- SCO3992: weak evidence
- SCO5912: weak evidence
- SCO5691: weak evidence
- SCO0167: weak evidence
